Metabolic pathway of tamoxifen
Do selective serotonin receptor inhibitor antidepressants reduce tamoxifen's effectiveness and increase the risk of death from breast cancer?. Kathleen I Pritchard. Breast Cancer Res. 2010;12(Suppl 4):S18-S18. PMC3005738, Figure 1

Text mining of the figure suggests these Homo sapiens genes: SULT1A1, CYP2D6, CYP2C9, CYP2B6, TAM, CYP2C19, NAT1
